Phlorhizin
organism not stated, Comparative Toxicogenomics Database, MeSH D010695

Interactions in context:
- ABCC2 protein results in increased uptake of Phlorhizin (PMID 14570756)
- verlukast promotes the reaction [ABCC2 protein results in increased uptake of Phlorhizin] (PMID 14570756)
- SLC5A1 protein binds to Phlorhizin (PMID 15323554, 15966736)
- SLC5A1 protein results in increased uptake of Phlorhizin (PMID 14570756)
- verlukast promotes the reaction [SLC5A1 protein results in increased uptake of Phlorhizin] (PMID 14570756)
- [Phlorhizin co-treated with Phloretin co-treated with Hesperidin co-treated with Quercetin] inhibits the reaction [SLCO2B1 protein results in increased uptake of estrone sulfate] (PMID 23794501)
- Phlorhizin inhibits the reaction [SLCO2B1 protein results in increased uptake of estrone sulfate] (PMID 23794501)
